Organism: Homo sapiens
Source: TRRUST v2
Content: regulatory links found by sentence-based text mining and checked by hand

Repressed targets (2):
- EGFR (epidermal growth factor receptor): PMID 14522076
- TNF (tumor necrosis factor): PMID 16199883

Transcription factor: LRRFIP1 (LRR binding FLII interacting protein 1)
